Regulator: UBE2N (ubiquitin conjugating enzyme E2 N)
Species: Homo sapiens
Database: CollecTRI2
Regulator class: candidate transcription cofactor
Content: signed links from curated resources and from text mining of abstracts (ExTRI2); counts in brackets are statements of an increase or a decrease

Activated targets (13):
- ADAM17 (ADAM metallopeptidase domain 17): ExTRI2 (2 up, 0 down); PMID 29069608
- AKT1 (AKT serine/threonine kinase 1): ExTRI2; PMID 31827405, 34503444
- CCL27 (C-C motif chemokine ligand 27): ExTRI2; PMID 38105982
- CNTN2 (contactin 2): ExTRI2; PMID 23730325
- GRIA2 (glutamate ionotropic receptor AMPA type subunit 2): ExTRI2; PMID 33650289
- ID2 (inhibitor of DNA binding 2): ExTRI2; PMID 35640521
- MAP3K7 (mitogen-activated protein kinase kinase kinase 7): ExTRI2 (3 up, 0 down); PMID 25260751, 23606331, 16081424, 21325892
- MAP4K5 (mitogen-activated protein kinase kinase kinase kinase 5): ExTRI2 (4 up, 0 down); PMID 12591926
- MAPK14 (mitogen-activated protein kinase 14): ExTRI2; PMID 32196955
- MAPK8 (mitogen-activated protein kinase 8): ExTRI2; PMID 22184250
- MAPK9 (mitogen-activated protein kinase 9): ExTRI2 (3 up, 0 down); PMID 12591926
- RIGI (RNA sensor RIG-I): ExTRI2; PMID 28469175
- TNFRSF1A (TNF receptor superfamily member 1A): ExTRI2; PMID 20472056

Repressed targets (8):
- BCL2L11 (BCL2 like 11): ExTRI2; PMID 34160887
- CDKN2A (cyclin dependent kinase inhibitor 2A): ExTRI2; PMID 30224375
- CXCL3 (C-X-C motif chemokine ligand 3): ExTRI2 (0 up, 2 down); PMID 38105982
- DNMT1 (DNA methyltransferase 1): ExTRI2; PMID 29367628
- FOSL1 (FOS like 1, AP-1 transcription factor subunit): ExTRI2; PMID 30224375
- IL1B (interleukin 1 beta): ExTRI2; PMID 38105982
- SOX10 (SRY-box transcription factor 10): ExTRI2; PMID 30224375
- TP53 (tumor protein p53): ExTRI2 (1 up, 2 down); PMID 33363381, 17000756, 30224375

Targets with no sign in the literature, given a positive sign by the database's default rules (14):
- NLRP3 (NLR family pyrin domain containing 3): ExTRI2; PMID 33893171
- PCNA (proliferating cell nuclear antigen): ExTRI2; PMID 17108083
- CDK6 (cyclin dependent kinase 6): ExTRI2; PMID 31373842
- IL10 (interleukin 10): ExTRI2; PMID 22484734
- CXCL1 (C-X-C motif chemokine ligand 1): ExTRI2; PMID 29662619
- TRIM25 (tripartite motif containing 25): ExTRI2; PMID 34965427
- JKAMP (JNK1/MAPK8 associated membrane protein): ExTRI2; PMID 19269966
- SOCS1 (suppressor of cytokine signaling 1): ExTRI2; PMID 22484734
- SHMT1 (serine hydroxymethyltransferase 1): ExTRI2; PMID 22649255
- MMP1 (matrix metallopeptidase 1): ExTRI2; PMID 25022892, 28351416
- BRCA1 (BRCA1 DNA repair associated): ExTRI2; PMID 17873885
- TRAF6 (TNF receptor associated factor 6): ExTRI2; PMID 15147900, 34965427
- CHFR (checkpoint with forkhead and ring finger domains): ExTRI2; PMID 34885153
- TYMS (thymidylate synthetase): ExTRI2; PMID 22649255
